Organism: Plasmodium falciparum 3D7
Source: Malaria Parasite Metabolic Pathways (MPMP)

Proteins in the map:
- AMA-1: PF3D7_1133400 (apical membrane antigen 1)
- CTRP: PF3D7_0315200 (circumsporozoite- and TRAP-related protein)
- EBA-140/BAEBL: PF3D7_1301600 (erythrocyte binding antigen-140)
- EBA-175: PF3D7_0731500 (erythrocyte binding antigen-175)
- EBA-181/JESEBL: PF3D7_0102500 (erythrocyte binding antigen-181)
- MAEBL: PF3D7_1147800 (membrane associated erythrocyte binding-like protein)
- MTRAP: PF3D7_1018800 (conserved protein, unknown function)
- PTRAMP: PF3D7_1218000 (thrombospondin-related apical membrane protein)
- Rh1: PF3D7_0402300 (reticulocyte binding protein homologue 1 normocyte binding protein 1)
- Rh2a: PF3D7_1335400 (reticulocyte binding protein 2 homologue a)
- Rh2b: PF3D7_1335300 (reticulocyte binding protein 2 homologue b, ALKBH5)
- Rh4: PF3D7_0424200 (reticulocyte binding protein homologue 4)
- TRAP: PF3D7_1335900 (sporozoite surface protein 2 thrombospondin-related anonymous protein)
- TRAP2: PF3D7_0616500 (TRAP-like protein)

Pathway name: Domains of merozoite surface proteins

Category: Cell-Cell Interactions > Invasion
